silybin-phytosome
Rattus norvegicus, Comparative Toxicogenomics Database, MeSH C518471

Interactions in context:
- silybin-phytosome inhibits the reaction [Thioacetamide results in increased expression of ACTA2 mRNA] (PMID 24704557)
- silybin-phytosome inhibits the reaction [Thioacetamide results in increased expression of ALB protein] (PMID 24704557)
- silybin-phytosome inhibits the reaction [Thioacetamide results in increased expression of GGT1 protein] (PMID 24704557)
- silybin-phytosome inhibits the reaction [Thioacetamide results in increased expression of GPT protein] (PMID 24704557)
- silybin-phytosome inhibits the reaction [Thioacetamide results in increased expression of SERPINH1 mRNA] (PMID 24704557)
- silybin-phytosome inhibits the reaction [Thioacetamide results in increased expression of TGFB1 protein] (PMID 24704557)

Effects on cell and tissue processes:
- silybin-phytosome inhibits the reaction [Thioacetamide results in decreased glutathione biosynthetic process], in Liver (PMID 24704557)
